EC 3.4.21.B39: stratum corneum tryptic enzyme (BRENDA) (part 2 of 2)
Reaction: proteolytic cleavage of polypeptides

kcat:
- 0.03 s-1 for diglutamyl-Gly-Arg-7-amido-4-methylcoumarin (in 0.1 M Tris-HCl buffer (pH 8.0)); Mus musculus [Rajapakse 2006]
- 0.03 s-1 for diglutamyl-Pro-Phe-Arg-7-amido-4-methylcoumarin (in 0.1 M Tris-HCl buffer (pH 8.0)); Mus musculus [Rajapakse 2006]
- 0.04 s-1 for Z-Gly-Gly-Arg-7-amido-4-methyl-coumarin (100 mM phosphate, 0.01% Tween 20, pH 8.0, 37°C); Homo sapiens [Michael 2005]
- 0.05 s-1 for benzyloxycarbonyl-Leu-Arg-7-amido-4-methylcoumarin (in 0.1 M Tris-HCl buffer (pH 8.0)); Mus musculus [Rajapakse 2006]
- 0.07 s-1 for Boc-Leu-GLy-Arg-7-amido-4-methylcoumarin (100 mM phosphate, 0.01% Tween 20, pH 8.0, 37°C); Homo sapiens [Michael 2005]
- 0.08 s-1 for Boc-Val-Leu-Lys-7-amido-4-methyl-coumarin (100 mM phosphate, 0.01% Tween 20, pH 8.0, 37°C); Homo sapiens [Michael 2005]
- 0.11 s-1 for benzyloxycarbonyl-Val-Val-Arg-7-amido-4-methylcoumarin (in 0.1 M Tris-HCl buffer (pH 8.0)); Mus musculus [Rajapakse 2006]
- 0.13 s-1 for benzyloxycarbonyl-Phe-Arg-7-amido-4-methylcoumarin (in 0.1 M Tris-HCl buffer (pH 8.0)); Mus musculus [Rajapakse 2006]
- 0.18 s-1 for Boc-Gln-Gly-Arg-7-amido-4-methyl-coumarin (100 mM phosphate, 0.01% Tween 20, pH 8.0, 37°C); Homo sapiens [Michael 2005]
- 0.31 s-1 for Boc-Leu-Arg-Arg-7-amido-4-methyl-coumarin (100 mM phosphate, 0.01% Tween 20, pH 8.0, 37°C); Homo sapiens [Michael 2005]
- 0.35 s-1 for Tos-Gly-Pro-Arg-7-amido-4-methyl-coumarin (100 mM phosphate, 0.01% Tween 20, pH 8.0, 37°C); Homo sapiens [Michael 2005]
- 0.41 s-1 for Boc-Gln-Arg-Arg-7-amido-4-methyl-coumarin (100 mM phosphate, 0.01% Tween 20, pH 8.0, 37°C); Homo sapiens [Michael 2005]
- 0.47 s-1 for H-Pro-Phe-Ser-Arg-7-amido-4-methyl-coumarin (100 mM phosphate, 0.01% Tween 20, pH 8.0, 37°C); Homo sapiens [Michael 2005]
- 0.82 s-1 for Boc-Leu-Lys-Arg-7-amido-4-methyl-coumarin (100 mM phosphate, 0.01% Tween 20, pH 8.0, 37°C); Homo sapiens [Michael 2005]
- 1.78 s-1 for Boc-Gln-Ala-Arg-7-amido-4-methyl-coumarin (100 mM phosphate, 0.01% Tween 20, pH 8.0, 37°C); Homo sapiens [Michael 2005]
- 2.83 s-1 for Boc-Phe-Ser-Arg-7-amido-4-methyl-coumarin (100 mM phosphate, 0.01% Tween 20, pH 8.0, 37°C); Homo sapiens [Michael 2005]
- 3.28 s-1 for Boc-Val-Pro-Arg-7-amido-4-methyl-coumarin (100 mM phosphate, 0.01% Tween 20, pH 8.0, 37°C); Homo sapiens [Michael 2005]
- 8.5 s-1 for Abz-KLRSSKQ-EDDnp (pH and temperature not specified in the publication); Homo sapiens [Teixeira 2011]

kcat/KM:
- 2125 mM-1 s-1 for Abz-KLRSSKQ-EDDnp (pH and temperature not specified in the publication); Homo sapiens [Teixeira 2011]

Function:
- potential role of endogenous KLK5 expression in supporting CaP cells to cope with the cytostatic phenomena induced by chemotherapeutic agents practiced in standard first-line CaP chemotherapy; Homo sapiens [Mavridis 2010]
- malfunction (KLK5 and KLK7 are underexpressed in parallel, potentially with the same regulation pathways, in breast malignancies, which might contribute to the carcinogenesis and development of breast cancer); Homo sapiens [Li 2009]
- malfunction (KLK5 knockdown in normal cultured human epidermal keratinocytes results in higher levels of profilaggrin); Homo sapiens [Sakabe 2013]
- malfunction (kallikrein 5 induces atopic dermatitis-like lesions through PAR2-mediated thymic stromal lymphopoietin expression in Netherton syndrome, phenotype, overview); Mus musculus [Briot 2009]
- malfunction (knockdown of kallikrein-5 expression reduces processing of desmoglein 1); Homo sapiens [Jiang 2011]
- malfunction (the role of skin pH in the pathogenesis of atopic dermatitis is explored using the NC/Tnd murine atopic dermatitis model. Alterations in skin pH directly modulate kallikrein 5 activity leading to skin barrier dysfunction, itch, and dermatitis via the protease-activated receptor 2 thymic stromal lymphopoietin pathway); Mus musculus [Jang 2016]
- metabolism (KLK5 is part of an original biological cascade in which unregulated KLK5 directly activates proteinase-activated receptor 2 and induces nuclear factor kappaB-mediated overexpression of TSLP, intercellular adhesion molecule 1, tumor necrosis factor alpha, and IL8. This proinflammatory and proallergic pathway is independent of the primary epithelial failure and is activated under basal conditions in NS keratinocytes); Mus musculus [Briot 2009]
- physiological function (kallikrein 5 is implicated in the destruction of corneodesomosomes); Homo sapiens [Britland 2011]
- physiological function (kallikrein-5 promotes metastatic dissemination of oral squamous cell carcinoma cells by promoting loss of junctional integrity through cleavage of desmoglein 1); Homo sapiens [Jiang 2011]
- physiological function (the enzyme plays a role in skin desquamation. KLK5 activates proteinase-activated receptor, which is involved in itching); Mus musculus [Andoh 2015]

Expression:
- 10 transcription factors as potential regulators are found on the control regions of both KLK5 and KLK7; Homo sapiens [Li 2009]
- up-regulated (KLK5 gene expression is severely upregulated in androgen-independent prostate cancer cells after treatment with the chemotherapeutic agents docetaxel and mitoxantrone); Homo sapiens [Mavridis 2010]
- up-regulated (expression of kallikrein 5 is higher in oral squamous cell carcinoma cell compared to pre-malignant cells); Homo sapiens [Jiang 2011]
- up-regulated (kallikrein 5 has increased activity levels in eczematous lesions); Homo sapiens [Britland 2011]
- up-regulated (the enzyme is upregulated in some types of cancers, mainly prostate and ovarian cancers); Homo sapiens [De Souza 2013]
- up-regulated (the expression of KLK5 is increased in the epidermis of patients with atopic dermatitis and its activity increases in atopic dermatitis-like lesions); Mus musculus [Andoh 2015]

Localisation:
- extracellular; Homo sapiens [De Souza 2013]
- extracellular (the enzyme is secreted from lamellar granules in the skin and activated in the extracellular space of the stratum corneum); Homo sapiens [Sakabe 2013]
- lamellar body; Homo sapiens [Sakabe 2013]

Source tissue:
- ascites fluid (from ovarian cancer patients); Homo sapiens [Yousef 2003]
- bone marrow (expression); Homo sapiens [Yousef 2005]
- bone marrow (low expression); Homo sapiens [Kurlender 2004]
- brain; Homo sapiens [Brattsand 1999]
- brain (high expression level); Homo sapiens [Yousef 2001]
- brain (lexpression); Homo sapiens [Yousef 2005]
- breast; Homo sapiens [Debela 2006]
- breast (expression levels of KLK5 and KLK7 in benign breast tissues and metastases, and the relationship between KLK5 and KLK7 expression and and clinicopathological factors. mRNA levels of KLK5 and KLK7 in normal breast tissues, benign breast tissues, primary tumors, and lymph node metastases, overview. mRNA levels of KLK5 and KLK7 are both downregulated in breast cancers relative to normal and benign tissues, and downregulated in metastases compared to primary cancers); Homo sapiens [Li 2009]
- breast (high expression); Homo sapiens [Yousef 2005]
- breast (high expression level); Homo sapiens [Yousef 2001]
- breast cancer cell (expression levels of KLK5 and KLK7 in benign breast tissues and metastases, and the relationship between KLK5 and KLK7 expression and and clinicopathological factors. mRNA levels of KLK5 and KLK7 in normal breast tissues, benign breast tissues, primary tumors, and lymph node metastases, overview. mRNA levels of KLK5 and KLK7 are both downregulated in breast cancers relative to normal and benign tissues, and downregulated in metastases compared to primary cancers); Homo sapiens [Li 2009]
- breast cancer cell (no expression); Homo sapiens [Yousef 2005]
- breast cancer cell line (high expression); Homo sapiens [Kurlender 2004]
- breast cancer cell line (no expression); Homo sapiens [Yousef 2005]
- cervicovaginal fluid (level of KLK 5 peaks around 4 days post ovulation); Homo sapiens [Shaw 2008]
- DU-145 cell; Homo sapiens [Mavridis 2010]
- EJ-1 cell; Homo sapiens [Shinoda 2007]
- epidermis; Homo sapiens [Brattsand 1999, Caubet 2004, Deraison 2007, Sakabe 2013]
- epidermis (interfollicular epidermis); Homo sapiens [Ekholm 2000]
- epithelium (of plantar skin); Homo sapiens [Brattsand 1999]
- granular cell; Homo sapiens [Sakabe 2013]
- HaCaT cell; Homo sapiens [Britland 2011]
- hair follicle (interfollicular epidermis); Homo sapiens [Ekholm 2000]
- hair follicle (terminal); Homo sapiens [Ekholm 2000]
- keratinocyte; Homo sapiens [Brattsand 1999, Deraison 2007]
- keratinocyte cell line (pre-malignant keratinocyte cell line); Homo sapiens [Jiang 2011]
- kidney; Homo sapiens [Brattsand 1999]
- kidney (expression); Homo sapiens [Yousef 2005]
- kidney (high expression); Homo sapiens [Kurlender 2004]
- KK-47 cell; Homo sapiens [Shinoda 2007]
- KU-1 cell; Homo sapiens [Shinoda 2007]
- KU-7 cell; Homo sapiens [Shinoda 2007]
- liver (expression); Homo sapiens [Yousef 2005]
- liver (low expression); Homo sapiens [Kurlender 2004]
- mammary gland (high expression); Homo sapiens [Kurlender 2004]
- milk; Homo sapiens [Yousef 2003]
- NKB-1 cell; Homo sapiens [Shinoda 2007]
- OKF-6 cell; Homo sapiens [Jiang 2011]
- oral squamous cell carcinoma cell; Homo sapiens [Jiang 2011]
- oral squamous cell carcinoma cell (kallikreins 5, 7, 8, and 10 are abundantly expressed in human oral squamous cell carcinoma and may be implicated in malignant progression); Homo sapiens [Pettus 2009]
- ovarian carcinoma cell (gene overexpression in a subset of more aggressive ovarian tumors); Homo sapiens [Yousef 2001]
- ovary (low expression); Homo sapiens [Kurlender 2004]
- ovary cancer cell (expression); Homo sapiens [Yousef 2005]
- ovary cancer cell (high expression); Homo sapiens [Kurlender 2004]
- ovary cancer cell line (high expression); Homo sapiens [Yousef 2005]
- pancreatic cancer cell line (high expression); Homo sapiens [Kurlender 2004]
- placenta; Homo sapiens [Brattsand 1999]
- placenta (low expression); Homo sapiens [Kurlender 2004]
- prostate; Homo sapiens [Yousef 2001]
- prostate (specimens from patients with benign prostatic hyperplasia (BPH) show higher levels of KLK5 mRNA expression than those from patients with prostate cancer); Homo sapiens [Korbakis 2009]
- prostate cancer cell; Homo sapiens [Mavridis 2010]
- prostate cancer cell line; Homo sapiens [Mavridis 2010]
- prostate cancer cell line (high expression); Homo sapiens [Kurlender 2004]
- prostate gland; Homo sapiens [Michael 2006]
- prostate gland (low expression); Homo sapiens [Kurlender 2004]
- renal cell carcinoma cell (decreased immunohistochemical expression compared to normal cells); Homo sapiens [Petraki 2006]
- saliva (KLK5 peaks slightly at mid-cycle and shows a major peak at day 25 of menstrual cycle); Homo sapiens [Shaw 2008]
- salivary gland; Homo sapiens [Yousef 2001]
- salivary gland (high expression); Homo sapiens [Kurlender 2004, Yousef 2005]
- SCC-25 cell; Homo sapiens [Jiang 2011]
- sebaceous follicle; Homo sapiens [Ekholm 2000]
- serum (female and male); Homo sapiens [Yousef 2003]
- skin; Homo sapiens, Mus musculus [Brattsand 1999, Voegeli 2007, Debela 2006, Debela 2007, Briot 2009, Andoh 2015]
- skin (high expression); Homo sapiens [Kurlender 2004]
- skin (high expression level); Homo sapiens [Yousef 2001]
- skin (kallikrein-related peptidase 5 is a major serine protease found in the skin, which is secreted from lamellar granules following its expression in the stratum granulosum and activated in the extracellular space of the stratum corneum); Homo sapiens [Sakabe 2013]
- skin (substructure distribution); Homo sapiens [Ekholm 2000]
- SNK-57 cell; Homo sapiens [Shinoda 2007]
- spleen (expression); Homo sapiens [Yousef 2005]
- stratum corneum; Homo sapiens [Brattsand 1999, Komatsu 2006, Voegeli 2007, Debela 2008, Cartner 2017]
- stratum corneum (plantar); Homo sapiens [Ekholm 2000]
- stratum granulosum (enzyme expression); Homo sapiens [Sakabe 2013]
- sweat; Homo sapiens [Komatsu 2006]
- T-24 cell; Homo sapiens [Shinoda 2007]
- testis; Homo sapiens [Debela 2006]
- testis (expression); Homo sapiens [Yousef 2005]
- testis (high expression level); Homo sapiens [Yousef 2001]
- testis (low expression); Homo sapiens [Kurlender 2004]
- thymus; Homo sapiens [Yousef 2001]
- thymus (expression); Homo sapiens [Yousef 2005]
- thymus (low expression); Homo sapiens [Kurlender 2004]
- thyroid gland; Homo sapiens [Yousef 2001]
- thyroid gland (expression); Homo sapiens [Yousef 2005]
- trachea; Homo sapiens [Yousef 2001]
- trachea (high expression); Homo sapiens [Yousef 2005]
- trachea (low expression); Homo sapiens [Kurlender 2004]
- urinary bladder carcinoma cell line; Homo sapiens [Shinoda 2007]
- uterus (expression); Homo sapiens [Yousef 2005]
- uterus (low expression); Homo sapiens [Kurlender 2004]
- vagina (expression); Homo sapiens [Yousef 2005]
- vagina (high expression); Homo sapiens [Kurlender 2004]

Post-translational modification:
- glycoprotein; Homo sapiens [Michael 2005]
- glycoprotein (4 potential N-glycosylation sites at amino acid residues positions 69, 173, 208, and 252); Homo sapiens [Yousef 2003]
- glycoprotein (N-glycosylated); Homo sapiens [Brattsand 1999, Yousef 2003]
- glycoprotein (four N-glycosylation sites); Homo sapiens [Debela 2008]
- proteolytic modification (can be processed to active enzyme from inactive precursor by trypsin); Homo sapiens [Brattsand 1999]

Variants:
- enzyme knockout in NHEK cells using KLK5 shRNA expressing vectors; Homo sapiens [Sakabe 2013]

Subunits:
- monomer (1 * 25000-33000, native enzyme, SDS-PAGE); Homo sapiens [Brattsand 1999]
- monomer (1 * 30000-37000, recombinant enzyme, SDS-PAGE); Homo sapiens [Brattsand 1999]

Molecular weight:
- 25500 Da (non-reducing SDS-PAGE); Mus musculus [Rajapakse 2006]
- 26000 Da (calculated from sequence); Homo sapiens [Michael 2005]
- 28000 Da (recombinant deglycosylated enzyme, gel filtration); Homo sapiens [Yousef 2003]
- 28500 Da (reducing SDS-PAGE); Mus musculus [Rajapakse 2006]
- 30000 Da (SDS-PAGE); Homo sapiens [Debela 2007]
- 30000 Da (recombinant glycosylated protein, gel filtration); Homo sapiens [Yousef 2003]
- 33000 Da (about, native and recombinant enzyme, gel filtration); Homo sapiens [Brattsand 1999]
- 40000 Da (native glycosylated enzyme, gel filtration); Homo sapiens [Yousef 2003]

pH optimum:
- 7.5 (assay at); Homo sapiens [De Souza 2013, Sakabe 2013]
- 8; Homo sapiens [Michael 2005]
- 8 (assay at); Homo sapiens [Yousef 2003, Cartner 2017]
- 9.5; Mus musculus [Rajapakse 2006]

pH range:
- 7-10; Mus musculus [Rajapakse 2006]

Temperature optimum:
- 37 °C; Homo sapiens [Yousef 2003]
- 37 °C (assay at); Homo sapiens [De Souza 2013, Cartner 2017]

Storage:
- -20°C, 2 months, no loss of activity; Mus musculus [Rajapakse 2006]

Organic solvents:
- isopropanol (25%, denaturation); Homo sapiens [Cartner 2017]
- n-propanol (25%, denaturation); Homo sapiens [Cartner 2017]

Crystal structure:
- crystallized in complex with leupeptin, sitting drop vapour diffusion method with 0.2 M ammonium sulfate, 0.1 M Mes (pH 5.6) and 30% (w/v) PEG monomethyl ether 500; Homo sapiens [Debela 2007]

Cloning:
- cloned from a keratinocyte library, DNA sequence determination and analysis, expression in CHO-K1 cells via infection with Semliki Forest Virus system; Homo sapiens [Brattsand 1999]
- cloned from RNA isolated from HaCaT cells, expression as His-tagged enzyme in Escherichia coli BL21(DE3); Homo sapiens [Ekholm 2000]
- DNA sequence determination and analysis, expression in CHO-CCL-61 cells, in Escherichia coli, and in Pichia pastoris; Homo sapiens [Yousef 2003]
- expressed in a baculovirus-insect cell system; Homo sapiens [Debela 2007]
- expressed in Escherichia coli strain BL21; Mus musculus [Rajapakse 2006]
- expressed in insect cell/baculovirus expression system; Homo sapiens [Teixeira 2011]
- expressed in insect cells; Homo sapiens [Debela 2006]
- expression in Pichia pastoris; Homo sapiens [Michael 2005]
- gene KLK5, genetic organization and structure of the kallikrein gene family, clustered on chromosome 19q13.3-q13.4; Homo sapiens [Yousef 2001]
- gene KLK5, located at the chromosomal locus 19q13.3-q13.4, quantitative real-time PCR expression analysis, 10 transcription factors as potential regulators were found on the control regions of both KLK5 and KLK7; Homo sapiens [Li 2009]
- KLK5 quantitative real-time PCR expression analysis; Homo sapiens [Mavridis 2010]
- overexpression in OV-MZ-6 cancer cell line inoculated into the peritoneal cavity of nude mice promotes tumor growth in mice; Homo sapiens [Prezas 2006]

Purification:
- from epidermis; Homo sapiens [Brattsand 1999]
- heparin-Sepharose column chromatography and benzamidine-Sepharose column chromatography; Homo sapiens [Debela 2007]
- Ni2+-chelate column chromatography and Resource Q column chromatography; Mus musculus [Rajapakse 2006]
- recombinant as His-tagged enzyme from Escherichia coli BL21(DE3); Homo sapiens [Ekholm 2000]
- recombinant enzyme from CHO-CCL-61 cells and from Pichia pastoris; Homo sapiens [Yousef 2003]
- recombinant from CHO-K1 cells; Homo sapiens [Brattsand 1999]
- reversed phase chromatography; Homo sapiens [Caubet 2004]
- two chromatography steps, 95% purity; Homo sapiens [Michael 2005]

Application:
- diagnostics (KLK5 is a potential biomarker for breast cancer); Homo sapiens [Li 2009]
- diagnostics (KLK5 is a promising biomarker for prostate cancer diagnosis and prognosis); Homo sapiens [Mavridis 2010]
- medicine (KLK5 mRNA, analyzed by quantitative PCR in prostate needle biopsies, could be an independent biomarker for the differential diagnosis and prognosis in prostate cancer); Homo sapiens [Korbakis 2009]
- medicine (human kallikrein 5 is a potential target for the treatment of skin inflammation and cancer); Homo sapiens [Hoelz 2016]
- medicine (regulation by protease inhibitors may have potential clinical applications); Homo sapiens [Yousef 2003]

Names used:
- the enzyme belongs to the human kallikrein, KLK, gene family; Homo sapiens [Li 2009]
- GK-5; Mus musculus [Boeckmann 2003]
- hK5; Homo sapiens [Prezas 2006, Caubet 2004, Michael 2005, Michael 2006, Yousef 2005, Petraki 2006, Debela 2006]
- HSC tryptic enzyme; Homo sapiens [Debela 2008]
- human kallikrein 5; Homo sapiens [Michael 2005, Yousef 2005, Petraki 2006]
- human stratum corneum trypsin-like enzyme; Homo sapiens [Debela 2006]
- human tissue kallikrein 5; Homo sapiens [Prezas 2006, Michael 2006, Kurlender 2004]
- K5; Homo sapiens, Mus musculus [Boeckmann 2003, Yousef 2001, Yousef 2003, Debela 2007]
- kallikrein 5; Homo sapiens, Mus musculus [Shinoda 2007, Voegeli 2007, Deraison 2007, Li 2009, Briot 2009, Teixeira 2011, Britland 2011, Cartner 2017]
- kallikrein protein 5; Homo sapiens [Yousef 2003]
- kallikrein-5; Homo sapiens [Jiang 2011]
- kallikrein-like protein 2; Homo sapiens [Debela 2007, Debela 2008]
- kallikrein-related peptidase 5; Homo sapiens [Sakabe 2013]
- KLK-L2; Homo sapiens [Debela 2007]
- KLK5; Homo sapiens, Mus musculus [Prezas 2006, Caubet 2004, Michael 2005, Kurlender 2004, Shinoda 2007, Deraison 2007, Shaw 2008, Debela 2008, Pettus 2009, Brattsand 2009, Mavridis 2010, Li 2009, Briot 2009, Teixeira 2011, Britland 2011, Jiang 2011, De Souza 2013, Sakabe 2013, Hoelz 2016, Andoh 2015, Cartner 2017]
- KLK5 (isoform); Homo sapiens [Santos 2016]
- SCTE; Homo sapiens [Yousef 2001, Ekholm 2000, Caubet 2004, Deraison 2007]
- strateum-corneum trypsin-like serine protease; Homo sapiens [Brattsand 1999]
- stratum corneum tryptic enzyme; Homo sapiens [Caubet 2004]
- tissue kallikrein; Mus musculus [Boeckmann 2003]
- tissue kallikrein 5; Homo sapiens [Komatsu 2006, Debela 2007, De Souza 2013]
- tissue kallikrein 5 (serine protease with trypsin-like activity for Arg at the P1 position); Mus musculus [Rajapakse 2006]

References:
[Boeckmann 2003] Boeckmann, B.; Bairoch, A.; Apweiler, R.; Blatter, M.C.; Estreicher, A.; Gasteiger, E.; Martin M.J.; Michoud, K.; O'Donovan, C.; Phan, I.; Pilbout, S.; Schneider, M. The SWISS-PROT protein knowledgebase and its supplement TrEMBL (2003), Nucleic Acids Res., 31, 365-370.
[Yousef 2001] Yousef, G.M.; Diamandis, E.P. The new human tissue kallikrein gene family: structure, function, and association to disease (2001), Endocr. Rev., 22, 184-204.
[Brattsand 1999] Brattsand, M.; Egelrud, T. Purification, molecular cloning, and expression of a human stratum corneum trypsin-like serine protease with possible function in desquamation (1999), J. Biol. Chem., 274, 30033-30040.
[Ekholm 2000] Ekholm, I.E.; Brattsand, M.; Egelrud, T. Stratum corneum tryptic enzyme in normal epidermis: a missing link in the desquamation process? (2000), J. Invest. Dermatol., 114, 56-63.
[Yousef 2003] Yousef, G.M.; Kapadia, C.; Polymeris, M.E.; Borgono, C.; Hutchinson, S.; Wasney, G.A.; Soosaipillai, A.; Diamandis, E.P. The human kallikrein protein 5 (hK5) is enzymatically active, glycosylated and forms complexes with two protease inhibitors in ovarian cancer fluids (2003), Biochim. Biophys. Acta, 1628, 88-96.
[Prezas 2006] Prezas, P.; Arlt, M.J.; Viktorov, P.; Soosaipillai, A.; Holzscheiter, L.; Schmitt, M.; Talieri, M.; Diamandis, E.P.; Krueger, A.; Magdolen, V. Overexpression of the human tissue kallikrein genes KLK4, 5, 6, and 7 increases the malignant phenotype of ovarian cancer cells (2006), Biol. Chem., 387, 807-811.
[Caubet 2004] Caubet, C.; Jonca, N.; Brattsand, M.; Guerrin, M.; Bernard, D.; Schmidt, R.; Egelrud, T.; Simon, M.; Serre, G. Degradation of corneodesmosome proteins by two serine proteases of the kallikrein family, SCTE/KLK5/hK5 and SCCE/KLK7/hK7 (2004), J. Invest. Dermatol., 122, 1235-1244.
[Michael 2005] Michael, I.P.; Sotiropoulou, G.; Pampalakis, G.; Magklara, A.; Ghosh, M.; Wasney, G.; Diamandis, E.P. Biochemical and enzymatic characterization of human kallikrein 5 (hK5), a novel serine protease potentially involved in cancer progression (2005), J. Biol. Chem., 280, 14628-14635.
[Michael 2006] Michael, I.P.; Pampalakis, G.; Mikolajczyk, S.D.; Malm, J.; Sotiropoulou, G.; Diamandis, E.P. Human tissue kallikrein 5 is a member of a proteolytic cascade pathway involved in seminal clot liquefaction and potentially in prostate cancer progression (2006), J. Biol. Chem., 281, 12743-12750.
[Komatsu 2006] Komatsu, N.; Tsai, B.; Sidiropoulos, M.; Saijoh, K.; Levesque, M.A.; Takehara, K.; Diamandis, E.P. Quantification of eight tissue kallikreins in the Stratum corneum and sweat (2006), J. Invest. Dermatol., 126, 925-929.
[Kurlender 2004] Kurlender, L.; Yousef, G.M.; Memari, N.; Robb, J.D.; Michael, I.P.; Borgono, C.; Katsaros, D.; Stephan, C.; Jung, K.; Diamandis, E.P. Differential expression of a human kallikrein 5 (KLK5) splice variant in ovarian and prostate cancer (2004), Tumour Biol., 25, 149-156.
[Yousef 2005] Yousef, G.M.; White, N.M.; Kurlender, L.; Michael, I.; Memari, N.; Robb, J.D.; Katsaros, D.; Stephan, C.; Jung, K.; Diamandis, E.P. The kallikrein gene 5 splice variant 2 is a new biomarker for breast and ovarian cancer (2005), Tumour Biol., 25, 221-227.
[Petraki 2006] Petraki, C.D.; Gregorakis, A.K.; Vaslamatzis, M.M.; Papanastasiou, P.A.; Yousef, G.M.; Levesque, M.A.; Diamandis, E.P. Prognostic Implications of the Immunohistochemical Expression of Human Kallikreins 5, 6, 10 and 11 in Renal Cell Carcinoma (2006), Tumour Biol., 27, 1-7.
[Shinoda 2007] Shinoda, Y.; Kozaki, K.; Imoto, I.; Obara, W.; Tsuda, H.; Mizutani, Y.; Shuin, T.; Fujioka, T.; Miki, T.; Inazawa, J. Association of KLK5 overexpression with invasiveness of urinary bladder carcinoma cells (2007), Cancer Sci., 98, 1078-1086.
[Voegeli 2007] Voegeli, R.; Rawlings, A.V.; Doppler, S.; Heiland, J.; Schreier, T. Profiling of serine protease activities in human stratum corneum and detection of a stratum corneum tryptase-like enzyme (2007), Int. J. Cosmet. Sci., 29, 191-200.
[Debela 2006] Debela, M.; Magdolen, V.; Schechter, N.; Valachova, M.; Lottspeich, F.; Craik, C.S.; Choe, Y.; Bode, W.; Goettig, P. Specificity profiling of seven human tissue kallikreins reveals individual subsite preferences (2006), J. Biol. Chem., 281, 25678-25688.
[Debela 2007] Debela, M.; Goettig, P.; Magdolen, V.; Huber, R.; Schechter, N.M.; Bode, W. Structural basis of the zinc inhibition of human tissue kallikrein 5 (2007), J. Mol. Biol., 373, 1017-1031.
[Deraison 2007] Deraison, C.; Bonnart, C.; Lopez, F.; Besson, C.; Robinson, R.; Jayakumar, A.; Wagberg, F.; Brattsand, M.; Hachem, J.P.; Leonardsson, G.; Hovnanian, A. LEKTI fragments specifically inhibit KLK5, KLK7, and KLK14 and control desquamation through a pH-dependent interaction (2007), Mol. Biol. Cell, 18, 3607-3619.
[Rajapakse 2006] Rajapakse, S.; Ogiwara, K.; Yamano, N.; Kimura, A.; Hirata, K.; Takahashi, S.; Takahashi, T. Characterization of mouse tissue kallikrein 5 (2006), Zool. Sci., 23, 963-968.
[Shaw 2008] Shaw, J.L.; Petraki, C.; Watson, C.; Bocking, A.; Diamandis, E.P. Role of tissue kallikrein-related peptidases in cervical mucus remodeling and host defense (2008), Biol. Chem., 389, 1513-1522.
[Debela 2008] Debela, M.; Beaufort, N.; Magdolen, V.; Schechter, N.M.; Craik, C.S.; Schmitt, M.; Bode, W.; Goettig, P. Structures and specificity of the human kallikrein-related peptidases KLK 4, 5, 6, and 7 (2008), Biol. Chem., 389, 623-632.
[Korbakis 2009] Korbakis, D.; Gregorakis, A.K.; Scorilas, A. Quantitative analysis of human kallikrein 5 (KLK5) expression in prostate needle biopsies: an independent cancer biomarker (2009), Clin. Chem., 55, 904-913.
[Pettus 2009] Pettus, J.R.; Johnson, J.J.; Shi, Z.; Davis, J.W.; Koblinski, J.; Ghosh, S.; Liu, Y.; Ravosa, M.J.; Frazier, S.; Stack, M.S. Multiple kallikrein (KLK 5, 7, 8, and 10) expression in squamous cell carcinoma of the oral cavity (2009), Histol. Histopathol., 24, 197-207.
[Brattsand 2009] Brattsand, M.; Stefansson, K.; Hubiche, T.; Nilsson, S.K.; Egelrud, T. SPINK9: A selective, skin-specific Kazal-type serine protease inhibitor (2009), J. Invest. Dermatol., 129, 1656-1665.
[Mavridis 2010] Mavridis, K.; Talieri, M.; Scorilas, A. KLK5 gene expression is severely upregulated in androgen-independent prostate cancer cells after treatment with the chemotherapeutic agents docetaxel and mitoxantrone (2010), Biol. Chem., 391, 467-474.
[Li 2009] Li, X.; Liu, J.; Wang, Y.; Zhang, L.; Ning, L.; Feng, Y. Parallel underexpression of kallikrein 5 and kallikrein 7 mRNA in breast malignancies (2009), Cancer Sci., 100, 601-607.
[Briot 2009] Briot, A.; Deraison, C.; Lacroix, M.; Bonnart, C.; Robin, A.; Besson, C.; Dubus, P.; Hovnanian, A. Kallikrein 5 induces atopic dermatitis-like lesions through PAR2-mediated thymic stromal lymphopoietin expression in Netherton syndrome (2009), J. Exp. Med., 206, 1135-1147.
[Teixeira 2011] Teixeira, T.S.; Freitas, R.F.; Abrahao, O.; Devienne, K.F.; de Souza, L.R.; Blaber, S.I.; Blaber, M.; Kondo, M.Y.; Juliano, M.A.; Juliano, L.; Puzer, L. Biological evaluation and docking studies of natural isocoumarins as inhibitors for human kallikrein 5 and 7 (2011), Bioorg. Med. Chem. Lett., 21, 6112-6115.
[Britland 2011] Britland, S.; Hoyle, M. Transcriptional gene silencing of kallikrein 5 and kallikrein 7 using siRNA prevents epithelial cell detachment induced by alkaline shock in an in vitro model of eczema (2011), Biotechnol. Prog., 28, 485-489.
[Jiang 2011] Jiang, R.; Shi, Z.; Johnson, J.J.; Liu, Y.; Stack, M.S. Kallikrein-5 promotes cleavage of desmoglein-1 and loss of cell-cell cohesion in oral squamous cell carcinoma (2011), J. Biol. Chem., 286, 9127-9135.
[De Souza 2013] De Souza, L.; M. Melo, P.; Paschoalin, T.; Carmona, A.; Kondo, M.; Hirata, I.; Blaber, M.; Tersariol, I.; Takatsuka, J.; Juliano, M.; Juliano, L.; Gomes, R.; Puzer, L. Human tissue kallikreins 3 and 5 can act as plasminogen activator releasing active plasmin (2013), Biochem. Biophys. Res. Commun., 433, 333-337.
[Sakabe 2013] Sakabe, J.; Yamamoto, M.; Hirakawa, S.; Motoyama, A.; Ohta, I.; Tatsuno, K.; Ito, T.; Kabashima, K.; Hibino, T.; Tokura, Y. Kallikrein-related peptidase 5 functions in proteolytic processing of profilaggrin in cultured human keratinocytes (2013), J. Biol. Chem., 288, 17179-17189.
[Santos 2016] Santos, J.A.; Kondo, M.Y.; Freitas, R.F.; dos Santos, M.H.; Ramalho, T.C.; Assis, D.M.; Juliano, L.; Juliano, M.A.; Puzer, L. The natural flavone fukugetin as a mixed-type inhibitor for human tissue kallikreins (2016), Bioorg. Med. Chem. Lett., 26, 1485-1489 .
[Hoelz 2016] Hoelz, L.V.B.; Zorzanelli, B.C.; Azevedo, P.H.R.A.; Passos, S.G.; de Souza, L.R.; Zani, M.; Pinheiro, S.; Puzer, L.; Dias, L.R.S.; Muri, E.M.F. Synthesis, biological evaluation and molecular modeling of pseudo-peptides based statine as inhibitors for human tissue kallikrein 5 (2016), Eur. J. Med. Chem., 112, 39-47 .
[Andoh 2015] Andoh, T.; Tsujii, K.; Kuraishi, Y. Increase in pruritogenic kallikrein 5 in the skin of NC mice with chronic dermatitis (2015), Exp. Dermatol., 24, 978-980 .
[Cartner 2017] Cartner, T.; Brand, N.; Tian, K.; Saud, A.; Carr, T.; Stapleton, P.; Lane, M.E.; Rawlings, A.V. Effect of different alcohols on stratum corneum kallikrein 5 and phospholipase A2 together with epidermal keratinocytes and skin irritation (2017), Int. J. Cosmet. Sci., 39, 188-196 .
[Jang 2016] Jang, H.; Matsuda, A.; Jung, K.; Karasawa, K.; Matsuda, K.; Oida, K.; Ishizaka, S.; Ahn, G.; Amagai, Y.; Moon, C.; Kim, S.H.; Arkwright, P.D.; Takamori, K.; Matsuda, H.; Tanaka, A. Skin pH is the master switch of kallikrein 5-mediated skin barrier destruction in a murine atopic dermatitis model (2016), J. Invest. Dermatol., 136, 127-135 .